MNXR174273: ribonuclease P4

Reaction: tRNA-Holder + Ribonucleotides = tRNA-precursors
Not balanced or not checked.
EC numbers: 3.1.26.7 (ribonuclease P4)

The same reaction in each source database:
- ModelSEED rxn17837 (ribonuclease P4; 3.1.26.7-RXN.c): tRNA-precursors = Ribonucleotides + tRNA-Holder
